# adenylylsulfate reductase, subunit B
KEGG ortholog K00395
Symbol: aprB
EC: 1.8.99.2

Reactions catalysed:
  Sulfite + Acceptor + AMP <=> Adenylyl sulfate + Reduced acceptor (R00860)
  2 Ferricytochrome c + Selenite + AMP <=> 2 Ferrocytochrome c + Adenylyl selenate (R04927)
  AMP + Sulfite + FAD <=> Adenylyl sulfate + FADH2 (R08553)

Pathways:
  Sulfur metabolism (map00920)
  Metabolic pathways (map01100)
  Microbial metabolism in diverse environments (map01120)
  Sulfur cycle (map01320)

Modules:
  Dissimilatory sulfate reduction, sulfate => H2S (M00596)

Functional classification:
  Enzymes > 1. Oxidoreductases > 1.8  Acting on a sulfur group of donors > 1.8.99  With unknown physiological acceptors > 1.8.99.2  adenylyl-sulfate reductase

Cross-references:
  GO: 0009973

References:
  Lampreia J et al. The active centers of adenylylsulfate reductase from Desulfovibrio gigas. Characterization and spectroscopic studies. Eur J Biochem 188:653-64 (1990) PMID:2158885
  Chiang YL et al. Crystal structure of Adenylylsulfate reductase from Desulfovibrio gigas suggests a potential self-regulation mechanism involving the C terminus of the beta-subunit. J Bacteriol 191:7597-608 (2009) doi:10.1128/JB.00583-09
